Relations of Homo sapiens KIR3DS1 in Comparative Toxicogenomics Database, through Pathway Commons

KIR3DS1 is affected by bortezomib [PMID 20977926]; potassium chromate [PMID 22714537].